BioModels BIOMD0000000411: Heiland2012_CircadianClock_C.reinhardtii

Organism: Chlamydomonas reinhardtii
Publication: PMID 23729908
Annotated as: GO:0060086

This model is from the article:
Modeling temperature entrainment of circadian clocks using the Arrhenius equation and a reconstructed model from Chlamydomonas reinhardtii
Ines Heiland, Christian Bodenstein, Thomas Hinze, Olga Weisheit, Oliver Ebenhoeh, Maria Mittag and Stefan Schuster Journal of Biological Physics 4 March 2012; pp 1-16; doi: 10.1007/s10867-012-9264-x ,
Abstract:
Endogenous circadian rhythms allow living organisms to anticipate daily variations in their natural environment. Temperature regulation and entrainment mechanisms of circadian clocks are still poorly understood. To better understand the molecular basis of these processes, we built a mathematical model based on experimental data examining temperature regulation of the circadian RNA-binding protein CHLAMY1 from the unicellular green alga Chlamydomonas reinhardtii , simulating the effect of temperature on the rates by applying the Arrhenius equation. Using numerical simulations, we demonstrate that our model is temperature-compensated and can be entrained to temperature cycles of various length and amplitude. The range of periods that allow entrainment of the model depends on the shape of the temperature cycles and is larger for sinusoidal compared to rectangular temperature curves. We show that the response to temperature of protein (de)phosphorylation rates play a key role in facilitating temperature entrainment of the oscillator in Chlamydomonas reinhardtii . We systematically investigated the response of our model to single temperature pulses to explain experimentally observed phase response curves.

Compartments: default (size 1) GO:0005623

Species
- C3_Gene: symbol s2; initial 1; fixed; UniProt A8J6K7
- C3_mRNA: symbol s9; initial 1; UniProt A8J6K7
- C_3: symbol s10; initial 1; UniProt A8J6K7
- C_3_P: symbol s11; initial 1; UniProt A8J6K7; KEGG C00562
- C_3_pre: symbol s13; initial 1; fixed; UniProt A8J6K7
- C1: symbol species_1; initial 1; UniProt A8J2S3
- C1_mRNA: symbol species_2; initial 1; fixed; UniProt A8J2S3
- C1_phos: symbol species_3; initial 1; UniProt A8J2S3; KEGG C00562
- c1c3complex: symbol species_4; initial 1; UniProt A8J6K7; UniProt A8J2S3
- junk: symbol species_12; initial 1

Reactions
1. C3_phos (phosphorylation): C_3 => C_3_P
   rate = default * function_1(v, parameter_6, parameter_3, T2, T, s10)
   with v = 0.1
   GO:0016310
2. C3_transk (transcription): C3_Gene => C3_mRNA
   modifier: C_3_P
   rate = default * function_2(v, parameter_7, parameter_3, T2, T, k, s11, h)
   with v = 2.6, k = 0.4, h = 2
   GO:0009299
3. C3_mRNADegr (degradation): C3_mRNA => junk
   rate = default * function_3(v, parameter_6, parameter_3, T2, T, s9, Km)
   with v = 3, Km = 2
   GO:0006402
4. C3_degr (degradation): C_3 => junk
   rate = default * function_3(v, parameter_6, parameter_3, T2, T, s10, Km)
   with v = 2.2, Km = 0.2
   GO:0030163
5. C3_phos_degr (degradation): C_3_P => junk
   rate = default * function_3(v, parameter_6, parameter_3, T2, T, s11, Km)
   with v = 1.5, Km = 1.4
   GO:0030163
6. C3_transl (translation): C_3_pre => C_3
   modifier: C3_mRNA
   rate = default * function_4(v, parameter_7, parameter_3, T2, T, s9)
   with v = 5
   GO:0006412
7. C1_transl (translation): C1_mRNA => C1
   rate = default * function_1(v, E, parameter_3, T2, T, species_2)
   with v = 19, E = 67000
   GO:0006412
8. complexformation (protein complex formation): C1_phos + C_3_P => c1c3complex
   rate = default * function_5(v, parameter_7, parameter_3, T2, T, species_3, s11, a)
   with v = 10, a = 2
   GO:0006461
9. C1_phos (phosphorylation): C1 => C1_phos
   rate = default * function_1(parameter_1, parameter_9, parameter_3, T2, T, species_1)
   GO:0016310
10. C1_degr (degradation): C1 => junk
   rate = default * function_3(v, E, parameter_3, T2, T, species_1, Km)
   with v = 30, E = 67000, Km = 2
   GO:0030163
11. complexdegr (degradation): c1c3complex => junk
   rate = default * function_3(v, E, parameter_3, T2, T, species_4, Km)
   with v = 20, E = 67000, Km = 4
   GO:0030163
12. C1_dephos (dephosphorylation): C1_phos => C1
   rate = default * function_1(parameter_2, parameter_10, parameter_3, T2, T, species_3)
   GO:0016311
13. C1_phos_degr (degradation): C1_phos => junk
   rate = default * function_3(parameter_8, E, parameter_3, T2, T, species_3, Km)
   with E = 67000, Km = 1
   GO:0030163

Rules and equations
- T2 = 296 + parameter_4 / 2 * sin(2 * pi * time / parameter_5)
- parameter_6 = 50000
- parameter_7 = 84000

Functions
- function_2(v, E, R, T2, T1, k, S, h) = v * exp(E / R * (T2 - T1) / (T1 * T2)) / (k + S^h)
- function_1(v, E, R, T2, T1, S) = v * exp(E / R * (T2 - T1) / (T1 * T2)) * S
- function_4(v, E, R, T2, T1, S) = v * exp(E / R * (T2 - T1) / (T1 * T2)) * S
- function_3(v, E, R, T2, T1, S, Km) = v * exp(E / R * (T2 - T1) / (T1 * T2)) * S / (Km + S)
- function_5(v, E, R, T2, T1, S1, S2, a) = v * exp(E / R * (T2 - T1) / (T1 * T2)) * S1 * S2^a

Parameters
T = 291; parameter_1 (v_phos) = 1; parameter_2 (V_dephos) = 0.5; parameter_3 (R) = 8.31447; parameter_4 (amplitude) = 10; parameter_5 (entrperiod) = 24; parameter_8 (vphosdegr) = 1; parameter_9 (Ephos) = 60000; parameter_10 (Edephos) = 67000